A biochemical reaction

Equation:
dATP + D-Hexose <=> dADP + D-Hexose 6-phosphate

Compounds:
dATP (C00131, C10H16N5O12P3)
dADP (C00206, C10H15N5O9P2)
D-Hexose (C00738, C6H12O6)
D-Hexose 6-phosphate (C02965, C6H13O9P)

Name of this reaction: dATP:D-hexose 6-phosphotransferase
KEGG reaction R02850

Enzymes:
hexokinase (EC 2.7.1.1)

Comment:
Reaction class
RC00002  C00131_C00206
RC00017  C00738_C02965
